AR, androgen receptor (Homo sapiens)
====================================

Lipid-related gene in the LIPID MAPS Proteome Database (LMP006676). Gene ID 367. UniProt P10275.

Synonyms: AIS; DHTR; HUMARA; HYSP1; KD; NR3C4; SBMA; SMAX1; TFM
Map Location: Xq12
Summary: The androgen receptor gene is more than 90 kb long and codes for a protein that has 3 major functional domains: the N-terminal domain, DNA-binding domain, and androgen-binding domain. The protein functions as a steroid-hormone activated transcription factor. Upon binding the hormone ligand, the receptor dissociates from accessory proteins, translocates into the nucleus, dimerizes, and then stimulates transcription of androgen responsive genes. This gene contains 2 polymorphic trinucleotide repeat segments that encode polyglutamine and polyglycine tracts in the N-terminal transactivation domain of its protein. Expansion of the polyglutamine tract causes spinal bulbar muscular atrophy (Kennedy disease). Mutations in this gene are also associated with complete androgen insensitivity (CAIS). Two alternatively spliced variants encoding distinct isoforms have been described. [provided by RefSeq, Jul 2008]
Disease: Androgen insensitivity syndrome (AIS) [MIM
Disease: Androgen insensitivity, partial (PAIS) [MIM
Disease: Note=Defects in AR may play a role in metastatic prostate cancer. The mutated receptor stimulates prostate growth and metastases development despite of androgen ablation. This treatment can reduce primary and metastatic lesions probably by inducing apoptosis of tumor cells when they express the wild-type receptor.
Disease: Spinal and bulbar muscular atrophy X-linked 1 (SMAX1) [MIM
Enzyme Regulation: AIM-100 (4-amino-5,6-biaryl-furo[2,3- d]pyrimidine) suppresses TNK2-mediated phosphorylation at Tyr-267. Inhibits the binding of the Tyr-267 phosphorylated form to androgen-responsive enhancers (AREs) and its transcriptional activity.
Function: Steroid hormone receptors are ligand-activated transcription factors that regulate eukaryotic gene expression and affect cellular proliferation and differentiation in target tissues. Transcription factor activity is modulated by bound coactivator and corepressor proteins. Transcription activation is down-regulated by NR0B2. Activated, but not phosphorylated, by HIPK3 and ZIPK/DAPK3. {ECO
Ptm: Palmitoylated by ZDHHC7 and ZDHHC21. Palmitoylation is required for plasma membrane targeting and for rapid intracellular signaling via ERK and AKT kinases and cAMP generation.
Ptm: Phosphorylated in prostate cancer cells in response to several growth factors including EGF. Phosphorylation is induced by c-Src kinase (CSK). Tyr-534 is one of the major phosphorylation sites and an increase in phosphorylation and Src kinase activity is associated with prostate cancer progression. Phosphorylation by TNK2 enhances the DNA-binding and transcriptional activity and may be responsible for androgen-independent progression of prostate cancer. Phosphorylation at Ser-81 by CDK9 regulates AR promoter selectivity and cell growth. Phosphorylation by PAK6 leads to AR- mediated transcription inhibition. {ECO
Ptm: Sumoylated on Lys-386 (major) and Lys-520. Ubiquitinated. Deubiquitinated by USP26. 'Lys-6' and 'Lys-27'-linked polyubiquitination by RNF6 modulates AR transcriptional activity and specificity. {ECO
Similarity: Belongs to the nuclear hormone receptor family. NR3 subfamily.
Similarity: Contains 1 nuclear receptor DNA-binding domain.
Subcellular Location: Nucleus. Cytoplasm. Note=Predominantly cytoplasmic in unligated form but translocates to the nucleus upon ligand-binding. Can also translocate to the nucleus in unligated form in the presence of GNB2L1.
Subunit: Binds DNA as a homodimer. Part of a ternary complex containing AR, EFCAB6/DJBP and PARK7. Interacts with HIPK3 and NR0B2 in the presence of androgen. The ligand binding domain interacts with KAT7/HBO1 in the presence of dihydrotestosterone. Interacts with EFCAB6/DJBP, PELP1, PQBP1, RANBP9, RBAK, SPDEF, SRA1, TGFB1I1, ZNF318 and RREB1. Interacts with ZMIZ1/ZIMP10 and ZMIZ2/ZMIP7 which both enhance its transactivation activity. Interacts with SLC30A9 and RAD54L2/ARIP4. Interacts via the ligand-binding domain with LXXLL and FXXLF motifs from NCOA1, NCOA2, NCOA3, NCOA4 and MAGEA11. The AR N-terminal poly-Gln region binds Ran resulting in enhancement of AR-mediated transactivation. Ran-binding decreases as the poly-Gln length increases. Interacts with HIP1 (via coiled coil domain). Interacts (via ligand-binding domain) with TRIM68. Interacts with TNK2. Interacts with USP26. Interacts with RNF6. Interacts (regulated by RNF6 probably through polyubiquitination) with RNF14; regulates AR transcriptional activity. Interacts with PRMT2 and TRIM24. Interacts with GNB2L1/RACK1. Interacts with RANBP10; this interaction enhances dihydrotestosterone-induced AR transcriptional activity. Interacts with PRPF6 in a hormone-independent way; this interaction enhances dihydrotestosterone-induced AR transcriptional activity. Interacts with STK4/MST1. Interacts with ZIPK/DAPK3. Interacts with LPXN. Interacts with MAK. Part of a complex containing AR, MAK and NCOA3. Interacts with CRY1. {ECO
Tissue Specificity: Isoform 2 is mainly expressed in heart and skeletal muscle.
KEGG pathways: Oocyte meiosis
GO function: DNA binding (NAS); RNA polymerase II core promoter proximal region sequence-specific DNA binding (IDA); RNA polymerase II core promoter proximal region sequence-specific DNA binding transcription factor activity involved in positive regulation of transcription (IDA); RNA polymerase II transcription factor binding (IPI); androgen binding (NAS); androgen receptor activity (IDA); beta-catenin binding (IDA); chromatin binding (IDA); enzyme binding (IPI); ligand-activated sequence-specific DNA binding RNA polymerase II transcription factor activity (IDA); protein dimerization activity (NAS); receptor binding (IPI); sequence-specific DNA binding transcription factor activity (IDA); transcription factor binding (IPI); transcription regulatory region DNA binding (IDA); zinc ion binding (IEA)
GO process: androgen receptor signaling pathway (IDA); cell death (IEA); cell growth (NAS); cell proliferation (NAS); cell-cell signaling (TAS); gene expression (TAS); intracellular receptor signaling pathway (IDA); negative regulation of extrinsic apoptotic signaling pathway (IDA); negative regulation of integrin biosynthetic process (IDA); positive regulation of NF-kappaB transcription factor activity (IMP); positive regulation of cell proliferation (IDA); positive regulation of integrin biosynthetic process (IDA); positive regulation of phosphorylation (IMP); positive regulation of transcription from RNA polymerase II promoter (IDA); positive regulation of transcription from RNA polymerase III promoter (IDA); positive regulation of transcription, DNA-templated (IDA); prostate gland development (NAS); protein oligomerization (IDA); regulation of establishment of protein localization to plasma membrane (IDA); sex differentiation (NAS); signal transduction (TAS); transcription initiation from RNA polymerase II promoter (TAS); transcription, DNA-templated (IDA); transport (TAS)
GO component: cytoplasm (IDA); nuclear chromatin (IDA); nucleoplasm (TAS); nucleus (IDA); protein complex (IDA)
Domains: Androgen receptor; Nuclear hormone receptor, ligand-binding; Nuclear hormone receptor, ligand-binding, core; Zinc finger, NHR/GATA-type; Zinc finger, nuclear hormone receptor-type